D-ribose degradation in Dictyostelium discoideum (Social amoeba)

Class: Carbohydrate metabolism

Sub-pathway: D-ribose 5-phosphate from beta-D-ribopyranose
Step 2 of 2: Ribokinase, gene rbsk, UniProt Q54UQ4, EC 2.7.1.15
  D-ribose + ATP = D-ribose 5-phosphate + ADP + H(+) [RHEA:13697]
  Cofactors: Mg(2+)
  Regulation: Activated by a monovalent cation that binds near, but not in, the active site. The most likely occupant of the site in vivo is potassium. Ion binding induces a conformational change that may alter substrate affinity.
  Location: Cytoplasm. Nucleus
  Function: Catalyzes the phosphorylation of ribose at O-5 in a reaction requiring ATP and magnesium. The resulting D-ribose-5-phosphate can then be used either for sythesis of nucleotides, histidine, and tryptophan, or as a component of the pentose phosphate pathway.
  Evidence for the pathway: by sequence model
